a 7(1)-hydroxybacteriochlorophyllide c (cpd41746) in ModelSEED biochemistry

formula C32H29MgN4O5R2, charge -1; SMILES *CC1=C(CO)C2=[N+]3C1=Cc1c(*)c4c5[n]1[Mg-2]31[n]3c(c(C(C)O)c(C)c3=C(C)C3=[N+]1C(=C5CC4=O)[C@@H](CCC(=O)[O-])[C@@H]3C)=C2

ChEBI 90969

Formed in:
- H2O + S-Adenosyl-L-methionine + a bacteriochlorophyllide c <=> L-Methionine + H+ + 5'-Deoxyadenosine + a 7(1)-hydroxybacteriochlorophyllide c (rxn52755)
Consumed in:
- H2O + S-Adenosyl-L-methionine + a 7(1)-hydroxybacteriochlorophyllide c <=> L-Methionine + H+ + 5'-Deoxyadenosine + a 7(1),7(1)-dihydroxybacteriochlorophyllide c (rxn53290)